MNXR119297: reaction in the MetaNetX namespace

Reaction: S-adenosyl-L-homocysteine (MNXM1102167) + a trans-delta18-37-methoxy-20,38-dimethyl-C58:1-[acp] (MNXM148020) + H(+) (MNXM1) = a trans-delta18-37-hydroxy-20,38-dimethyl-C58:1-[acp] (MNXM13104) + S-adenosyl-L-methionine (MNXM1363767)
Mass and charge balanced.
Compounds:
- S-adenosyl-L-homocysteine (MNXM1102167; chebi:57856), C14H20N6O5S, charge 0, SMILES NC1=NC=NC2=C1N=CN2[C@@H]1O[C@H](CSCC[C@H]([NH3+])C(=O)[O-])[C@@H](O)[C@H]1O
- a trans-delta18-37-methoxy-20,38-dimethyl-C58:1-[acp] (MNXM148020; metacycM:trans-D18-37-MOH-38-Me-C58-1-ACPs), C73H139N3O10PS*2, charge -1, SMILES [*]N[C@@H](COP(=O)([O-])OCC(C)(C)[C@@H](O)C(=O)NCCC(=O)NCCSC(=O)CCCCCCCCCCCCCCCCC/C=C/C(C)CCCCCCCCCCCCCCCC(OC)C(C)CCCCCCCCCCCCCCCCCC)C([*])=O
- H(+) (MNXM1; mnx:PROTON), H, charge 1, SMILES [H+]
- a trans-delta18-37-hydroxy-20,38-dimethyl-C58:1-[acp] (MNXM13104; metacycM:trans-D18-37-OH-38-Me-C58-1-ACPs), C72H137N3O10PS*2, charge -1, SMILES [*]N[C@@H](COP(=O)([O-])OCC(C)(C)[C@@H](O)C(=O)NCCC(=O)NCCSC(=O)CCCCCCCCCCCCCCCCC/C=C/C(C)CCCCCCCCCCCCCCCC(O)C(C)CCCCCCCCCCCCCCCCCC)C([*])=O
- S-adenosyl-L-methionine (MNXM1363767; chebi:59789), C15H23N6O5S, charge 1, SMILES C[S+](CC[C@H]([NH3+])C(=O)[O-])C[C@H]1O[C@@H](N2C=NC3=C2N=CN=C3N)[C@H](O)[C@@H]1O
EC numbers: 2.1.1

The same reaction in each source database:
- MetaCyc RXN-15342: S-adenosyl-L-methionine + a trans-delta18-37-hydroxy-20,38-dimethyl-C58:1-[acp] => a trans-delta18-37-methoxy-20,38-dimethyl-C58:1-[acp] + S-adenosyl-L-homocysteine + H+
- ModelSEED rxn44389: S-Adenosyl-L-methionine + a trans-delta18-37-hydroxy-38-methyl-C58:1-[acp] = S-Adenosyl-homocysteine + H+ + a trans-delta18-37-methoxy-20,38-dimethyl-C58:1-[acp]
